Fabp2, fatty acid binding protein 2, intestinal (Mus musculus)

Lipid-related gene in the LIPID MAPS Proteome Database (LMP001557). Gene ID 14079. UniProt P55050.

Synonyms: Fabpi; I-FABP
Alternate names: fatty acid-binding protein, intestinal; intestinal fatty acid binding protein 2; intestinal-type fatty acid-binding protein
Map Location: 3 G1 3 53.74 cM
Summary: The protein encoded by this gene is part of the fatty acid binding protein family (FABP). FABPs are a family of small, highly conserved, cytoplasmic proteins that bind long-chain fatty acids and other hydrophobic ligands and participate in fatty acid uptake, transport, and metabolism. This protein functions within enterocytes, possibly to sense lipids as part of energy homeostasis. In humans polymorphisms are associated with increased fat oxidation and insulin resistance. In mice deficiency of this gene alters body weight in a gender-specific manner and causes hyperinsulinemia. [provided by RefSeq, Jan 2013]
Function: FABP are thought to play a role in the intracellular transport of long-chain fatty acids and their acyl-CoA esters. FABP2 is probably involved in triglyceride-rich lipoprotein synthesis. Binds saturated long-chain fatty acids with a high affinity, but binds with a lower affinity to unsaturated long- chain fatty acids. FABP2 may also help maintain energy homeostasis by functioning as a lipid sensor. {ECO:0000269 PubMed:11023988}.
Similarity: Belongs to the calycin superfamily. Fatty-acid binding protein (FABP) family. {ECO:0000305}.
Subcellular Location: Cytoplasm.
Tissue Specificity: Expressed in the small intestine. Highest expression levels in the proximal ileum. {ECO:0000269 PubMed:9277406}.
KEGG pathways: Fat digestion and absorption; PPAR signaling pathway
GO function: lipid binding (IEA); transporter activity (IEA)
GO component: cytoplasm (IEA); intracellular (IDA)
Domains: Calycin; Calycin-like; Cytosolic fatty-acid binding; Lipocalin/cytosolic fatty-acid binding domain